Caption: A model of the tryptophan-dependent auxin biosynthetic pathways. Modified from Zhao et al. []. The pathway that AtTGG4 and AtTGG5 are involved in is shown in red. Solid arrows indicate that the enzymes catalyzing the steps have been identified; Dashed arrows indicate proposed steps, in which enzymes catalyzing the steps have not been determined conclusively. TAM, tryptamine; IAOx, indole-3-acetaldoxime; IPA, indole-3-pyruvate; IAM, indole-3-acetamide; IAN, indole-3-acetonitrile; TGG, thioglucoside glucohydrolase (AtTGG4, AtTGG5).
Paper: Arabidopsis Myrosinase Genes AtTGG4 and AtTGG5 Are Root-Tip Specific and Contribute to Auxin Biosynthesis and Root-Growth Regulation. Lili Fu, et al. Int J Mol Sci. 2016 Jun;17(6):892. PMC4926426, F9
Pathway figure: A model of the tryptophan-dependent auxin biosynthetic pathways
